3-(3-chloro-4-hydroxyphenylamino)-4-(4-nitrophenyl)-1H-pyrrole-2,5-dione
organism not stated, Comparative Toxicogenomics Database, MeSH C417520

3-(3-chloro-4-hydroxyphenylamino)-4-(4-nitrophenyl)-1H-pyrrole-2,5-dione results in decreased activity of protein:
- GSK3B (PMID 15475000)
